Coenzyme A biosynthesis in Chloroflexus aggregans (strain MD-66 / DSM 9485)

Class: Cofactor biosynthesis

Sub-pathway: CoA from (R)-pantothenate
Step 4 of 5: Phosphopantetheine adenylyltransferase, gene coaD (Cagg_2991), UniProt B8G6P2, EC 2.7.7.3
  (R)-4'-phosphopantetheine + ATP + H(+) = 3'-dephospho-CoA + diphosphate [RHEA:19801]
  Cofactors: Mg(2+)
  Location: Cytoplasm
  Function: Reversibly transfers an adenylyl group from ATP to 4'-phosphopantetheine, yielding dephospho-CoA (dPCoA) and pyrophosphate.
  Evidence for the pathway: by sequence model
